Obicetrapib calcium (USAN)
KEGG drug D12901

Properties:
- Formula: (C32H30F9N4O5)2. Ca
- Exact mass: 1482.3771
- Mol weight: 1483.26

Efficacy:
- Antidyslipidemia, Cholesteryl ester transfer protein inhibitor

Targets:
- CETP

Pathways of the targets:
- Cholesterol metabolism (hsa04979)

Classification:
- Target-based classification of drugs > Transporters > Other transporters > Channels and pores (TC:1) > CETP

Comment:
- Treatment of dyslipidemia
- Chemical structure group: DG03308

Cross-references:
- CAS: 866399-89-5
- PubChem: 497621314
